Type: chemical
Organism: Homo sapiens

Targets:
- [this chemical] up-regulates the activity of TLR7 by chemical activation. PMID 15661881
- [this chemical] up-regulates the activity of TLR8 by chemical activation. PMID 15661881

Regulator: resiquimod
Identifier: CHEBI:36706